probable ATP-binding component of ABC transporter (PA1425)

Organism: Pseudomonas aeruginosa PAO1
Location: Cytoplasmic Membrane
Specific function: ATP binding, ATPase activity